(24R)-24-Methylcycloarta-25-en-3-beta-ol (cpd08352) in ModelSEED biochemistry

formula C31H52O, charge 0, mass 440.0; SMILES C=C(C)[C@H](C)CC[C@@H](C)[C@H]1CC[C@@]2(C)[C@@H]3CC[C@H]4C(C)(C)[C@@H](O)CC[C@@]45C[C@@]35CC[C@]12C; InChIKey IXHACUTUTOCSJE-CUIMAKJMSA-N

KEGG C11513; MetaCyc 24R-24-METHYLCYCLOARTA-825-DIEN-3-BET

Formed in:
- S-Adenosyl-L-methionine + Cycloartenol <=> S-Adenosyl-homocysteine + H+ + (24R)-24-Methylcycloarta-25-en-3-beta-ol (rxn04013, EC 2.1.1.142)
Consumed in:
- (24R)-24-Methylcycloarta-25-en-3-beta-ol <=> 4alpha, 14alpha-dimethyl ergosta-8,25(27)-dienol (rxn47547)